# Cyclin-dependent-like kinase 5 (CDK5) (Cyclin-dependent-like kinase 5, CDK5, UniProt Q00535)

Organism: Homo sapiens
EC: 2.7.11.1

## Reactions it takes part in
Cyclin-dependent kinase 5 activator 1 => Cyclin-dependent-like kinase 5 (CDK5)
Cyclin-dependent-like kinase 5 (CDK5) => CDK5-CDK5R1 complex

## Function
Proline-directed serine/threonine-protein kinase essential for neuronal cell cycle arrest and differentiation and may be involved in apoptotic cell death in neuronal diseases by triggering abortive cell cycle re-entry. Interacts with D1 and D3-type G1 cyclins. Phosphorylates SRC, NOS3, VIM/vimentin, p35/CDK5R1, MEF2A, SIPA1L1, SH3GLB1, PXN, PAK1, MCAM/MUC18, SEPT5, SYN1, DNM1, AMPH, SYNJ1, CDK16, RAC1, RHOA, CDC42, TONEBP/NFAT5, MAPT/TAU, MAP1B, histone H1, p53/TP53, HDAC1, APEX1, PTK2/FAK1, huntingtin/HTT, ATM, MAP2, NEFH and NEFM. Regulates several neuronal development and physiological processes including neuronal survival, migration and differentiation, axonal and neurite growth, synaptogenesis, oligodendrocyte differentiation, synaptic plasticity and neurotransmission, by phosphorylating key proteins. Activated by interaction with CDK5R1 (p35) and CDK5R2 (p39), especially in post-mitotic neurons, and promotes CDK5R1 (p35) expression in an autostimulation loop. Phosphorylates many downstream substrates such as Rho and Ras family small GTPases (e.g. PAK1, RAC1, RHOA, CDC42) or microtubule-binding proteins (e.g. MAPT/TAU, MAP2, MAP1B), and modulates actin dynamics to regulate neurite growth and/or spine morphogenesis. Phosphorylates also exocytosis associated proteins such as MCAM/MUC18, SEPT5, SYN1, and CDK16/PCTAIRE1 as well as endocytosis associated proteins such as DNM1, AMPH and SYNJ1 at synaptic terminals. In the mature central nervous system (CNS), regulates neurotransmitter movements by phosphorylating substrates associated with neurotransmitter release and synapse plasticity; synaptic vesicle exocytosis, vesicles fusion with the presynaptic membrane, and endocytosis. Promotes cell survival by activating anti-apoptotic proteins BCL2 and STAT3, and negatively regulating of JNK3/MAPK10 activity. Phosphorylation of p53/TP53 in response to genotoxic and oxidative stresses enhances its stabilization by preventing ubiquitin ligase-mediated proteasomal degradation, and induces transactivation of p53/TP53 target genes, thus regulating apoptosis. Phosphorylation of p35/CDK5R1 enhances its stabilization by preventing calpain-mediated proteolysis producing p25/CDK5R1 and avoiding ubiquitin ligase-mediated proteasomal degradation. During aberrant cell-cycle activity and DNA damage, p25/CDK5 activity elicits cell-cycle activity and double-strand DNA breaks that precedes neuronal death by deregulating HDAC1. DNA damage triggered phosphorylation of huntingtin/HTT in nuclei of neurons protects neurons against polyglutamine expansion as well as DNA damage mediated toxicity. Phosphorylation of PXN reduces its interaction with PTK2/FAK1 in matrix-cell focal adhesions (MCFA) during oligodendrocytes (OLs) differentiation. Negative regulator of Wnt/beta-catenin signaling pathway. Activator of the GAIT (IFN-gamma-activated inhibitor of translation) pathway, which suppresses expression of a post-transcriptional regulon of proinflammatory genes in myeloid cells; phosphorylates the linker domain of glutamyl-prolyl tRNA synthetase (EPRS) in a IFN-gamma-dependent manner, the initial event in assembly of the GAIT complex. Phosphorylation of SH3GLB1 is required for autophagy induction in starved neurons. Phosphorylation of TONEBP/NFAT5 in response to osmotic stress mediates its rapid nuclear localization. MEF2 is inactivated by phosphorylation in nucleus in response to neurotoxin, thus leading to neuronal apoptosis. APEX1 AP-endodeoxyribonuclease is repressed by phosphorylation, resulting in accumulation of DNA damage and contributing to neuronal death. NOS3 phosphorylation down regulates NOS3-derived nitrite (NO) levels. SRC phosphorylation mediates its ubiquitin-dependent degradation and thus leads to cytoskeletal reorganization. May regulate endothelial cell migration and angiogenesis via the modulation of lamellipodia formation. Involved in dendritic spine morphogenesis by mediating the EFNA1-EPHA4 signaling. The complex p35/CDK5 participates in the regulation of the circadian clock by modulating the function of CLOCK protein: phosphorylates CLOCK at 'Thr-451' and 'Thr-461' and regulates the transcriptional activity of the CLOCK-ARNTL/BMAL1 heterodimer in association with altered stability and subcellular distribution.